One subsystem of iNJ661, a genome-scale metabolic model of Mycobacterium tuberculosis H37Rv: 93 reactions and 61 genes.

1. Sulfate transport via ABC system, EC 3.6.3.25
   ATP [cytosol] + H2O [cytosol] + Sulfate [extracellular space] -> ADP [cytosol] + H+ [cytosol] + Phosphate [cytosol] + Sulfate [cytosol]
   Genes: Rv1739c or (cysA1 [Rv2397c] and subI [Rv2400c] and cysT [Rv2399c] and cysW [Rv2398c])

2. Pyruvate transport in via proton symport
   H+ [extracellular space] + Pyruvate [extracellular space] <-> H+ [cytosol] + Pyruvate [cytosol]
   Genes: nanT [Rv1902c]

3. L threonine reversible transport via proton symport
   H+ [extracellular space] + L-Threonine [extracellular space] <-> H+ [cytosol] + L-Threonine [cytosol]
   Genes: Rv3737

4. Inorganic phosphate exchange, diffusion
   Phosphate [cytosol] <-> Phosphate [extracellular space]
   Genes: pitA [Rv0545c] and pitB [Rv2281]

5. Phosphate transport via ABC system, EC 3.6.3.27
   ATP [cytosol] + H2O [cytosol] + Phosphate [extracellular space] -> ADP [cytosol] + H+ [cytosol] + 2 Phosphate [cytosol]
   Genes: pstA2 [Rv0936] or phoT [Rv0820]

6. SKMt2
   H+ [extracellular space] + Shikimate [extracellular space] <-> H+ [cytosol] + Shikimate [cytosol]
   Genes: Rv1200

7. L proline reversible transport via proton symport
   H+ [extracellular space] + L-Proline [extracellular space] <-> H+ [cytosol] + L-Proline [cytosol]

8. L-proline transport via ABC system
   ATP [cytosol] + H2O [cytosol] + L-Proline [extracellular space] -> ADP [cytosol] + H+ [cytosol] + Phosphate [cytosol] + L-Proline [cytosol]
   Genes: proW [Rv3757c] and proX [Rv3759c] and proZ [Rv3756c] and proV [Rv3758c]

9. L phenylalanine reversible transport via proton symport
   H+ [extracellular space] + L-Phenylalanine [extracellular space] <-> H+ [cytosol] + L-Phenylalanine [cytosol]

10. PHDCAt
   Phenol palmitic acid [extracellular space] <-> Phenol palmitic acid [cytosol]

11. Ppdima translocase
   Phenol phthiocerol dimycocerosate (Mtb) [cytosol] -> Phenol phthiocerol dimycocerosate (Mtb) [extracellular space]
   Genes: lppX [Rv2945c]

12. Pdima translocase
   Phthiocerol dimycocerosate A (Mtb) [cytosol] -> Phthiocerol dimycocerosate A (Mtb) [extracellular space]
   Genes: lppX [Rv2945c]

13. Propionate transport, diffusion
   Propionate (n-C3:0) [extracellular space] <-> Propionate (n-C3:0) [cytosol]

14. L serine reversible transport via proton symport
   H+ [extracellular space] + L-Serine [extracellular space] <-> H+ [cytosol] + L-Serine [cytosol]
   Genes: cycA [Rv1704c]

15. PACt2r
   H+ [extracellular space] + Phenylacetic acid [extracellular space] <-> H+ [cytosol] + Phenylacetic acid [cytosol]

16. D-ribose transport via ABC system, EC 3.6.3.17
   ATP [cytosol] + H2O [cytosol] + D-Ribose [extracellular space] -> ADP [cytosol] + H+ [cytosol] + Phosphate [cytosol] + D-Ribose [cytosol]
   Genes: sugB [Rv1237] and sugA [Rv1236] and sugC [Rv1238]

17. Magnesium transport in/out via permease (no H+)
   Magnesium [cytosol] <-> Magnesium [extracellular space]
   Genes: corA [Rv1239c]

18. L-methionine transport via ABC system
   ATP [cytosol] + H2O [cytosol] + L-Methionine [extracellular space] -> ADP [cytosol] + H+ [cytosol] + L-Methionine [cytosol] + Phosphate [cytosol]

19. L tyrosine reversible transport via proton symport
   H+ [extracellular space] + L-Tyrosine [extracellular space] <-> H+ [cytosol] + L-Tyrosine [cytosol]

20. Tetradecanoate transport via proton symport
   H+ [extracellular space] + Tetradecanoate (n-C14:0) [extracellular space] -> H+ [cytosol] + Tetradecanoate (n-C14:0) [cytosol]

21. Thiosulfate transport via ABC system, EC 3.6.3.25
   ATP [cytosol] + H2O [cytosol] + Thiosulfate [extracellular space] -> ADP [cytosol] + H+ [cytosol] + Phosphate [cytosol] + Thiosulfate [cytosol]
   Genes: Rv1739c or (cysA1 [Rv2397c] and subI [Rv2400c] and cysT [Rv2399c] and cysW [Rv2398c])

22. L tryptophan reversible transport via proton symport
   H+ [extracellular space] + L-Tryptophan [extracellular space] <-> H+ [cytosol] + L-Tryptophan [cytosol]

23. Methanol diffusion
   Methanol [extracellular space] <-> Methanol [cytosol]

24. Trehalose  transport via ABC system
   ATP [cytosol] + H2O [cytosol] + Trehalose [extracellular space] -> ADP [cytosol] + H+ [cytosol] + Phosphate [cytosol] + Trehalose [cytosol]
   Genes: sugB [Rv1237] and sugA [Rv1236] and sugC [Rv1238]

25. L malate reversible transport via proton symport
   H+ [extracellular space] + L-Malate [extracellular space] <-> H+ [cytosol] + L-Malate [cytosol]
   Genes: dctA [Rv2443]

26. D-xylose transport via ABC system
   ATP [cytosol] + H2O [cytosol] + D-Xylose [extracellular space] -> ADP [cytosol] + H+ [cytosol] + Phosphate [cytosol] + D-Xylose [cytosol]
   Genes: sugB [Rv1237] and sugA [Rv1236] and sugC [Rv1238]

27. Maltose transport via ABC system, EC 3.6.3.19
   ATP [cytosol] + H2O [cytosol] + Maltose [extracellular space] -> ADP [cytosol] + H+ [cytosol] + Maltose [cytosol] + Phosphate [cytosol]
   Genes: sugB [Rv1237] and sugA [Rv1236] and sugC [Rv1238]

28. MALTHPabc
   ATP [cytosol] + H2O [cytosol] + Maltoheptaose [extracellular space] -> ADP [cytosol] + H+ [cytosol] + Maltoheptaose [cytosol] + Phosphate [cytosol]
   Genes: sugB [Rv1237] and sugA [Rv1236] and sugC [Rv1238]

29. L valine reversible transport via proton symport
   H+ [extracellular space] + L-Valine [extracellular space] <-> H+ [cytosol] + L-Valine [cytosol]

30. LYStiDF
   L-Lysine [extracellular space] <-> L-Lysine [cytosol]
   Genes: rocE [Rv2320c]

31. L leucine reversible transport via proton symport
   H+ [extracellular space] + L-Leucine [extracellular space] <-> H+ [cytosol] + L-Leucine [cytosol]

32. L isoleucine reversible transport via proton symport
   H+ [extracellular space] + L-Isoleucine [extracellular space] <-> H+ [cytosol] + L-Isoleucine [cytosol]

33. Lactose transport via ABC system (import)
   ATP [cytosol] + H2O [cytosol] + Lactose [extracellular space] -> ADP [cytosol] + H+ [cytosol] + Lactose [cytosol] + Phosphate [cytosol]
   Genes: uspB [Rv2317] and uspC [Rv2318] and uspA [Rv2316]

34. Indoleacetaldehyde transport  extracellular
   Indole 3 acetaldehyde [cytosol] <-> Indole 3 acetaldehyde [extracellular space]

35. Sn-Glycerol 3-phosphate transport via ABC system, EC 3.6.3.20
   ATP [cytosol] + Glycerol 3-phosphate [extracellular space] + H2O [cytosol] -> ADP [cytosol] + Glycerol 3-phosphate [cytosol] + H+ [cytosol] + Phosphate [cytosol]
   Genes: ugpB [Rv2833c] and ugpE [Rv2834c] and ugpC [Rv2832c] and ugpA [Rv2835c]

36. Glycine betaine transport via ABC system
   ATP [cytosol] + Glycine betaine [extracellular space] + H2O [cytosol] -> ADP [cytosol] + Glycine betaine [cytosol] + H+ [cytosol] + Phosphate [cytosol]
   Genes: proW [Rv3757c] and proX [Rv3759c] and proZ [Rv3756c] and proV [Rv3758c]

37. L glutamate transport via proton symport  reversible
   L-Glutamate [extracellular space] + H+ [extracellular space] <-> L-Glutamate [cytosol] + H+ [cytosol]

38. D-glucose transport via ABC system, EC 3.6.3.17
   ATP [cytosol] + D-Glucose [extracellular space] + H2O [cytosol] -> ADP [cytosol] + D-Glucose [cytosol] + H+ [cytosol] + Phosphate [cytosol]
   Genes: sugB [Rv1237] and sugA [Rv1236] and sugC [Rv1238]

39. D galactose transport in via proton symport
   D-Galactose [extracellular space] + H+ [extracellular space] -> D-Galactose [cytosol] + H+ [cytosol]
   Genes: sugI [Rv3331]

40. L histidine reversible transport via proton symport
   H+ [extracellular space] + L-Histidine [extracellular space] <-> H+ [cytosol] + L-Histidine [cytosol]

41. Fumarate reversible transport via symport
   Fumarate [extracellular space] + H+ [extracellular space] <-> Fumarate [cytosol] + H+ [cytosol]
   Genes: dctA [Rv2443]

42. Hexadecanoate transport via proton symport
   H+ [extracellular space] + Hexadecanoate (n-C16:0) [extracellular space] -> H+ [cytosol] + Hexadecanoate (n-C16:0) [cytosol]

43. Ornithine transport via diffusion
   Ornithine [extracellular space] <-> Ornithine [cytosol]
   Genes: rocE [Rv2320c]

44. Hydrogen transport
   Hydrogen [cytosol] <-> Hydrogen [extracellular space]

45. H2s transport (diffusion)
   Hydrogen sulfide [cytosol] -> Hydrogen sulfide [extracellular space]

46. Octadecanoate transport via proton symport
   H+ [extracellular space] + Octadecanoate (n-C18:0) [extracellular space] -> H+ [cytosol] + Octadecanoate (n-C18:0) [cytosol]

47. NO transport (diffusion)
   Nitric oxide [extracellular space] <-> Nitric oxide [cytosol]

48. H2O transport via diffusion
   H2O [extracellular space] <-> H2O [cytosol]

49. O2 transport  diffusion
   O2 [extracellular space] <-> O2 [cytosol]

50. Nitrate transport in via nitrite antiport
   Nitrite [cytosol] + Nitrate [extracellular space] -> Nitrite [extracellular space] + Nitrate [cytosol]
   Genes: narK2 [Rv1737c] or narK2 [Rv1737c]

51. H2CO3TP
   Carbonic acid [extracellular space] <-> Carbonic acid [cytosol]

52. Ammonia reversible transport
   Ammonium [extracellular space] <-> Ammonium [cytosol]
   Genes: amt [Rv2920c]

53. Sodium proton antiporter  HNA is 11
   H+ [extracellular space] + Sodium [cytosol] <-> H+ [cytosol] + Sodium [extracellular space]
   Genes: yjcE [Rv2287]

54. Nitrite transport, extracellular
   Nitrite [cytosol] -> Nitrite [extracellular space]
   Genes: narK3 [Rv0261c] or narU [Rv0267] or (narK1 [Rv2329c] and narK2 [Rv1737c])

55. Glutathione transport
   Reduced glutathione [extracellular space] -> Reduced glutathione [cytosol]

56. Ethanolamine transport via diffusion  extracellular
   Ethanolamine [extracellular space] <-> Ethanolamine [cytosol]

57. D-serine transport via proton symport
   H+ [extracellular space] + D-Serine [extracellular space] <-> H+ [cytosol] + D-Serine [cytosol]
   Genes: cycA [Rv1704c]

58. Major Facilitator(MFS) TCDB:2.A.1.14.6
   Chloride [extracellular space] <-> Chloride [cytosol]
   Genes: Rv0143c

59. Glycine reversible transport via proton symport
   Glycine [extracellular space] + H+ [extracellular space] <-> Glycine [cytosol] + H+ [cytosol]
   Genes: cycA [Rv1704c]

60. Cytidine transport in via proton symport
   Cytidine [extracellular space] + H+ [extracellular space] <-> Cytidine [cytosol] + H+ [cytosol]

61. Glycerol transport via channel
   Glycerol [cytosol] <-> Glycerol [extracellular space]

62. H+-exporting ATPase, EC 3.6.3.6
   ATP [cytosol] + H2O [cytosol] + H+ [cytosol] -> ADP [cytosol] + 2 H+ [extracellular space] + Phosphate [cytosol]
   Genes: atpF [Rv1306] and atpG [Rv1309] and atpB [Rv1304] and atpH [Rv1307] and atpE [Rv1305] and atpD [Rv1310] and atpC [Rv1311] and atpA [Rv1308]

63. L-carnitine transport via ABC system
   ATP [cytosol] + L-Carnitine [extracellular space] + H2O [cytosol] -> ADP [cytosol] + L-Carnitine [cytosol] + H+ [cytosol] + Phosphate [cytosol]
   Genes: proW [Rv3757c] and proX [Rv3759c] and proZ [Rv3756c] and proV [Rv3758c]

64. L aspartate reversible transport via proton symport
   L-Aspartate [extracellular space] + H+ [extracellular space] <-> L-Aspartate [cytosol] + H+ [cytosol]

65. CO transporter via diffusion
   Carbon monoxide [cytosol] <-> Carbon monoxide [extracellular space]

66. Cobalt (Co+2) transport via diffusion (extracellular to cytoplasm)
   Co2+ [cytosol] <-> Co2+ [extracellular space]
   Genes: corA [Rv1239c]

67. COAt
   Coenzyme A [extracellular space] <-> Coenzyme A [cytosol]

68. CO2 transporter via diffusion
   CO2 [extracellular space] <-> CO2 [cytosol]

69. D-alanine transport via proton symport
   D-Alanine [extracellular space] + H+ [extracellular space] <-> D-Alanine [cytosol] + H+ [cytosol]
   Genes: cycA [Rv1704c]

70. Citrate transport via ABC system
   ATP [cytosol] + Citrate [extracellular space] + H2O [cytosol] -> ADP [cytosol] + Citrate [cytosol] + H+ [cytosol] + Phosphate [cytosol]

71. Choline transport via ABC system
   ATP [cytosol] + Choline [extracellular space] + H2O [cytosol] -> ADP [cytosol] + Choline [cytosol] + H+ [cytosol] + Phosphate [cytosol]
   Genes: proW [Rv3757c] and proX [Rv3759c] and proZ [Rv3756c] and proV [Rv3758c]

72. L asparagine reversible transport via proton symport
   L-Asparagine [extracellular space] + H+ [extracellular space] <-> L-Asparagine [cytosol] + H+ [cytosol]
   Genes: ansP1 [Rv2127] or ansP2 [Rv0346c]

73. Calcium transport inout via proton antiporter
   Calcium [cytosol] + H+ [extracellular space] <-> Calcium [extracellular space] + H+ [cytosol]
   Genes: chaA [Rv1607]

74. CAATPS
   ATP [cytosol] + 2 Calcium [cytosol] + H2O [cytosol] -> ADP [cytosol] + 2 Calcium [extracellular space] + H+ [extracellular space] + Phosphate [cytosol]
   Genes: ctpI [Rv0107c]

75. ARGtiDF
   L-Arginine [extracellular space] <-> L-Arginine [cytosol]
   Genes: rocE [Rv2320c]

76. BMNt
   Bimane [cytosol] <-> Bimane [extracellular space]

77. Beta Alanine transport in via proton symport
   Beta-Alanine [extracellular space] + H+ [extracellular space] <-> Beta-Alanine [cytosol] + H+ [cytosol]
   Genes: gabP [Rv0522]

78. Iron (III) transport via ABC system, EC 3.6.3.30
   ATP [cytosol] + Iron (Fe3+) [extracellular space] + H2O [cytosol] -> ADP [cytosol] + Iron (Fe3+) [cytosol] + H+ [cytosol] + Phosphate [cytosol]
   Genes: irtB [Rv1349] and irtA [Rv1348]

79. Iron (II) transport via ABC system
   ATP [cytosol] + Fe2+ [extracellular space] + H2O [cytosol] -> ADP [cytosol] + Fe2+ [cytosol] + H+ [cytosol] + Phosphate [cytosol]
   Genes: irtB [Rv1349] and irtA [Rv1348]

80. L-arabinose transport via proton symport
   L-Arabinose [extracellular space] + H+ [extracellular space] <-> L-Arabinose [cytosol] + H+ [cytosol]

81. L-arabinose transport via ABC system, EC 3.6.3.17
   L-Arabinose [extracellular space] + ATP [cytosol] + H2O [cytosol] -> ADP [cytosol] + L-Arabinose [cytosol] + H+ [cytosol] + Phosphate [cytosol]

82. ARB Dabc
   D Arabinose [extracellular space] + ATP [cytosol] + H2O [cytosol] -> ADP [cytosol] + D Arabinose [cytosol] + H+ [cytosol] + Phosphate [cytosol]

83. ACYSBMNt
   Acetyl-cystine-bimane [cytosol] <-> Acetyl-cystine-bimane [extracellular space]

84. L alanine reversible transport via proton symport
   L-Alanine [extracellular space] + H+ [extracellular space] <-> L-Alanine [cytosol] + H+ [cytosol]

85. Tartrate/succinate antiporter
   Succinate [cytosol] + L-tartrate [extracellular space] <-> Succinate [extracellular space] + L-tartrate [cytosol]
   Genes: Rv1672c

86. Succinate transport via proton symport
   H+ [extracellular space] + Succinate [extracellular space] <-> H+ [cytosol] + Succinate [cytosol]
   Genes: dctA [Rv2443]

87. L LACt3
   H+ [extracellular space] + L-Lactate [cytosol] -> H+ [cytosol] + L-Lactate [extracellular space]
   Genes: Rv0191

88. L lactate reversible transport via proton symport
   H+ [extracellular space] + L-Lactate [extracellular space] <-> H+ [cytosol] + L-Lactate [cytosol]
   Genes: nanT [Rv1902c]

89. Potassium transport out via proton antiport
   H+ [extracellular space] + Potassium [cytosol] <-> H+ [cytosol] + Potassium [extracellular space]
   Genes: Rv3236c

90. Potassium ABC transporter, EC 3.6.3.10, 3.6.3.12
   ATP [cytosol] + H2O [cytosol] + Potassium [extracellular space] -> ADP [cytosol] + H+ [cytosol] + Potassium [cytosol] + Phosphate [cytosol]
   Genes: kdpB [Rv1030] and kdpC [Rv1031] and kdpA [Rv1029]

91. NAKtr
   Potassium [cytosol] + Sodium [extracellular space] <-> Potassium [extracellular space] + Sodium [cytosol]
   Genes: Rv3236c

92. Copper export via ATPase, EC 3.6.3.4
   ATP [cytosol] + Copper [cytosol] + H2O [cytosol] -> ADP [cytosol] + Copper [extracellular space] + H+ [cytosol] + Phosphate [cytosol]
   Genes: ctpB [Rv0103c]

93. Copper transport via ABC system, EC 3.6.3.4
   ATP [cytosol] + Copper [extracellular space] + H2O [cytosol] -> ADP [cytosol] + Copper [cytosol] + H+ [cytosol] + Phosphate [cytosol]
   Genes: ctpB [Rv0103c]

Subsystem: Transport